Transcription factor: SRSF2 (serine and arginine rich splicing factor 2)
Species: Homo sapiens
Database: CollecTRI
Content: signed transcription factor to target gene interactions collected from curated and text-mined resources

Activated targets (1):
- MDM2 (MDM2 proto-oncogene): SIGNOR; PMID 27524244

Targets with no sign in the literature, counted as activated by default (11):
- AURKA (aurora kinase A): IntAct; PMID 23663783
- AURKB (aurora kinase B): IntAct; PMID 23663783
- COL1A1 (collagen type I alpha 1 chain): IntAct; PMID 23663783
- HNRNPH1 (heterogeneous nuclear ribonucleoprotein H1): IntAct; PMID 23663783
- HNRNPL (heterogeneous nuclear ribonucleoprotein L): IntAct; PMID 23663783
- RRM2 (ribonucleotide reductase regulatory subunit M2): IntAct; PMID 23663783
- RSRC2 (arginine and serine rich coiled-coil 2): IntAct; PMID 23663783
- SRSF1 (serine and arginine rich splicing factor 1): IntAct; PMID 23663783
- SRSF2 (serine and arginine rich splicing factor 2): IntAct; PMID 23663783
- SRSF7 (serine and arginine rich splicing factor 7): IntAct; PMID 23663783
- VIM (vimentin): IntAct; PMID 23663783
